Reaction catalysed:
- 2 Fe(II)-[cytochrome] + nitrate + 2 H(+) = 2 Fe(III)-[cytochrome] + nitrite + H2O
Rhea reactions: 2 Fe(II)-[cytochrome] + nitrate + 2 H(+) = 2 Fe(III)-[cytochrome] + nitrite + H2O (RHEA:12909)
Cofactors recorded on its proteins: [4Fe-4S] cluster (137), Mo-bis(molybdopterin guanine dinucleotide) (137)

Swiss-Prot proteins (137 in 136 organisms):
- Actinobacillus pleuropneumoniae serotype 3 (strain JL03): napA (B0BR28)
- Actinobacillus pleuropneumoniae serotype 5b (strain L20): napA (A3N277)
- Actinobacillus pleuropneumoniae serotype 7 (strain AP76): napA (B3H2D1)
- Actinobacillus succinogenes (strain ATCC 55618 / DSM 22257 / CCUG 43843 / 130Z): napA (A6VQY7)
- Aeromonas hydrophila subsp. hydrophila (strain ATCC 7966 / DSM 30187 / BCRC 13018 / CCUG 14551 / JCM 1027 / KCTC 2358 / NCIMB 9240 / NCTC 8049): napA (A0KIM1)
- Aeromonas salmonicida (strain A449): napA (A4SPG7)
- Aggregatibacter actinomycetemcomitans (Actinobacillus actinomycetemcomitans) (Haemophilus actinomycetemcomitans): napA (Q8VL02)
- Agrobacterium fabrum (strain C58 / ATCC 33970) (Agrobacterium tumefaciens (strain C58)): napA (Q8U7P1)
- Aliivibrio fischeri (strain ATCC 700601 / ES114) (Vibrio fischeri): napA (Q5E3J6)
- Aliivibrio fischeri (strain MJ11) (Vibrio fischeri): napA (B5FGW1)
- Bordetella bronchiseptica (strain ATCC BAA-588 / NCTC 13252 / RB50) (Alcaligenes bronchisepticus): napA (Q7WIQ1)
- Bordetella parapertussis (strain 12822 / ATCC BAA-587 / NCTC 13253): napA (Q7W733)
- Bordetella petrii (strain ATCC BAA-461 / DSM 12804 / CCUG 43448 / CIP 107267 / Se-1111R): napA (A9I7M5)
- Bradyrhizobium diazoefficiens (strain JCM 10833 / BCRC 13528 / IAM 13628 / NBRC 14792 / USDA 110): napA (Q89EN5)
- Bradyrhizobium sp. (strain BTAi1 / ATCC BAA-1182): napA (A5ED21)
- Bradyrhizobium sp. (strain ORS 278): napA (A4Z0A1)
- Campylobacter concisus (strain 13826): napA (A7ZCK4)
- Campylobacter curvus (strain 525.92): napA (A7GZP5)
- Campylobacter fetus subsp. fetus (strain 82-40): napA (A0RQ36)
- Campylobacter hominis (strain ATCC BAA-381 / DSM 21671 / CCUG 45161 / LMG 19568 / NCTC 13146 / CH001A): napA (A7I3Y7)
- Campylobacter jejuni (strain RM1221): napA (Q5HV12)
- Campylobacter jejuni subsp. jejuni serotype O:2 (strain ATCC 700819 / NCTC 11168): napA (Q9PPD9)
- Campylobacter jejuni subsp. jejuni serotype O:23/36 (strain 81-176): napA (A1VZC8)
- Campylobacter jejuni subsp. jejuni serotype O:6 (strain 81116 / NCTC 11828): napA (A8FLJ3)
- Campylobacter lari (strain RM2100 / D67 / ATCC BAA-1060): napA (B9KCQ2)
- Cereibacter sphaeroides (strain ATCC 17023 / DSM 158 / JCM 6121 / CCUG 31486 / LMG 2827 / NBRC 12203 / NCIMB 8253 / ATH 2.4.1.) (Rhodobacter sphaeroides): napA (Q53176)
- Citrobacter koseri (strain ATCC BAA-895 / CDC 4225-83 / SGSC4696): napA (A8AE11)
- Colwellia psychrerythraea (strain 34H / ATCC BAA-681) (Vibrio psychroerythus): napA (Q487G4)
- Cupriavidus necator (strain ATCC 17699 / DSM 428 / KCTC 22496 / NCIMB 10442 / H16 / Stanier 337) (Ralstonia eutropha): napA (P39185)
- Cupriavidus pinatubonensis (strain JMP 134 / LMG 1197) (Cupriavidus necator (strain JMP 134)): napA (Q46RX3)
- Cupriavidus taiwanensis (strain DSM 17343 / BCRC 17206 / CCUG 44338 / CIP 107171 / LMG 19424 / R1) (Ralstonia taiwanensis (strain LMG 19424)): napA (B3R8B4)
- Dechloromonas aromatica (strain RCB): napA (Q47A87)
- Desulfovibrio desulfuricans (strain ATCC 27774 / DSM 6949 / MB): napA (P81186)
- Dinoroseobacter shibae (strain DSM 16493 / NCIMB 14021 / DFL 12): napA (A8LLY9)
- Ectopseudomonas mendocina (strain ymp) (Pseudomonas mendocina): napA (A4XWM0)
- Edwardsiella ictaluri (strain 93-146): napA (C5B7B9)
- Escherichia coli (strain 55989 / EAEC): napA (B7LAM9)
- Escherichia coli (strain ATCC 8739 / DSM 1576 / NBRC 3972 / NCIMB 8545 / WDCM 00012 / Crooks): napA (B1IY66)
- Escherichia coli (strain K12 / DH10B): napA (B1X8A2)
- Escherichia coli (strain K12 / MC4100 / BW2952): napA (C4ZU48)
- Escherichia coli (strain K12): napA (P33937)
- Escherichia coli (strain SE11): napA (B6I1A4)
- Escherichia coli (strain SMS-3-5 / SECEC): napA (B1LKV2)
- Escherichia coli (strain UTI89 / UPEC): napA (Q1R9L3)
- Escherichia coli O127:H6 (strain E2348/69 / EPEC): napA (B7UFL9)
- Escherichia coli O139:H28 (strain E24377A / ETEC): napA (A7ZP28)
- Escherichia coli O157:H7: napA (Q8XE47)
- Escherichia coli O157:H7 (strain EC4115 / EHEC): napA (B5YWZ7)
- Escherichia coli O17:K52:H18 (strain UMN026 / ExPEC): napA (B7N5G7)
- Escherichia coli O1:K1 / APEC: napA (A1AD59)
- Escherichia coli O45:K1 (strain S88 / ExPEC): napA (B7MFB8)
- Escherichia coli O6:H1 (strain CFT073 / ATCC 700928 / UPEC): napA (Q8CVW4)
- Escherichia coli O6:K15:H31 (strain 536 / UPEC): napA (Q0TFN6)
- Escherichia coli O7:K1 (strain IAI39 / ExPEC): napA (B7NN18)
- Escherichia coli O8 (strain IAI1): napA (B7M5P6)
- Escherichia coli O81 (strain ED1a): napA (B7MXN6)
- Escherichia coli O9:H4 (strain HS): napA (A8A268)
- Escherichia fergusonii (strain ATCC 35469 / DSM 13698 / CCUG 18766 / IAM 14443 / JCM 21226 / LMG 7866 / NBRC 102419 / NCTC 12128 / CDC 0568-73): napA (B7LJU7)
- Glaesserella parasuis serovar 5 (strain SH0165) (Haemophilus parasuis): napA (B8F7K2)
- Haemophilus ducreyi (strain 35000HP / ATCC 700724): napA (Q7VPJ7)
- Haemophilus influenzae (strain 86-028NP): napA (Q4QNJ6)
- Haemophilus influenzae (strain PittEE): napA (A5UAE1)
- Hahella chejuensis (strain KCTC 2396): napA (Q2SGV7)
- Helicobacter hepaticus (strain ATCC 51449 / 3B1): napA (Q7VJT5)
- Histophilus somni (strain 129Pt) (Haemophilus somnus): napA (Q0I5G9)
- Histophilus somni (strain 2336) (Haemophilus somnus): napA (B0URQ3)
- Laribacter hongkongensis (strain HLHK9): napA (C1D9G3)
- Leptothrix cholodnii (strain ATCC 51168 / LMG 8142 / SP-6) (Leptothrix discophora (strain SP-6)): napA (B1Y6A6)
- Mannheimia succiniciproducens (strain KCTC 0769BP / MBEL55E): napA (Q65Q72)
- Methylobacterium sp. (strain 4-46): napA (B0UCB6)
- Nautilia profundicola (strain ATCC BAA-1463 / DSM 18972 / AmH): napA (B9L8L4)
- Nitratiruptor sp. (strain SB155-2): napA (A6Q604)
- Paraburkholderia xenovorans (strain LB400): napA (Q13I15)
- Paracoccus pantotrophus (Thiosphaera pantotropha): napA (Q56350)
- Paramagnetospirillum magneticum (strain ATCC 700264 / AMB-1) (Magnetospirillum magneticum): napA (Q2W3T1)
- Paramagnetospirillum magnetotacticum (Aquaspirillum magnetotacticum): napA (Q93HX3)
- Pasteurella multocida (strain Pm70): napA (Q9CKL8)
- Pectobacterium atrosepticum (strain SCRI 1043 / ATCC BAA-672) (Erwinia carotovora subsp. atroseptica): napA (Q6D5Z2)
- Pectobacterium carotovorum subsp. carotovorum (strain PC1): napA (C6DK59)
- Photobacterium profundum (strain SS9): napA1 (Q6LTV9), napA2 (Q6LQJ3)
- Pseudomonas aeruginosa (strain ATCC 15692 / DSM 22644 / CIP 104116 / JCM 14847 / LMG 12228 / 1C / PRS 101 / PAO1): napA (Q9I4G3)
- Pseudomonas aeruginosa (strain LESB58): napA (B7UX15)
- Pseudomonas aeruginosa (strain UCBPP-PA14): napA (Q02IZ4)
- Pseudomonas paraeruginosa (strain DSM 24068 / PA7) (Pseudomonas aeruginosa (strain PA7)): napA (A6V924)
- Psychromonas ingrahamii (strain DSM 17664 / CCUG 51855 / 37): napA (A1SWQ0)
- Ralstonia pickettii (strain 12J): napA (B2UBL7)
- Rhizobium meliloti (strain 1021) (Ensifer meliloti) (Sinorhizobium meliloti): napA (Q92Z36)
- Rhodopseudomonas palustris (strain BisB18): napA (Q21AR4)
- Saccharophagus degradans (strain 2-40 / ATCC 43961 / DSM 17024): napA (Q21PN1)
- Salmonella agona (strain SL483): napA (B5EYU5)
- Salmonella arizonae (strain ATCC BAA-731 / CDC346-86 / RSK2980): napA (A9MJZ6)
- Salmonella choleraesuis (strain SC-B67): napA (Q57M92)
- Salmonella dublin (strain CT_02021853): napA (B5FNQ2)
- Salmonella enteritidis PT4 (strain P125109): napA (B5R233)
- Salmonella gallinarum (strain 287/91 / NCTC 13346): napA (B5RC85)
- Salmonella heidelberg (strain SL476): napA (B4TAT3)
- Salmonella newport (strain SL254): napA (B4SYT3)
- Salmonella paratyphi A (strain AKU_12601): napA (B5BDZ4)
- Salmonella paratyphi A (strain ATCC 9150 / SARB42): napA (Q5PI61)
- Salmonella paratyphi B (strain ATCC BAA-1250 / SPB7): napA (A9N5G2)
- Salmonella paratyphi C (strain RKS4594): napA (C0Q0P2)
- Salmonella schwarzengrund (strain CVM19633): napA (B4TPE6)
- Salmonella typhi: napA (Q8Z570)
- Salmonella typhimurium (strain LT2 / SGSC1412 / ATCC 700720): napA (Q8ZNH6)
- Serratia proteamaculans (strain 568): napA (A8GHJ4)
- Shewanella denitrificans (strain OS217 / ATCC BAA-1090 / DSM 15013): napA (Q12P44)
- Shewanella halifaxensis (strain HAW-EB4): napA (B0TSW5)
- Shewanella oneidensis (strain ATCC 700550 / JCM 31522 / CIP 106686 / LMG 19005 / NCIMB 14063 / MR-1): napA (Q8EIJ1)
- Shigella boydii serotype 18 (strain CDC 3083-94 / BS512): napA (B2TV30)
- Shigella boydii serotype 4 (strain Sb227): napA (Q31Z29)
- Shigella dysenteriae serotype 1 (strain Sd197): napA (Q32I06)
- Shigella flexneri: napA (Q83QV0)
- Shigella flexneri serotype 5b (strain 8401): napA (Q0T2R8)
- Shigella sonnei (strain Ss046): napA (Q3Z001)
- Stutzerimonas stutzeri (Pseudomonas stutzeri): napA (Q3HS05)
- Stutzerimonas stutzeri (strain A1501) (Pseudomonas stutzeri): napA (A4VJ11)
- Symbiobacterium thermophilum (strain DSM 24528 / JCM 14929 / IAM 14863 / T): napA (Q67QZ1)
- Vibrio atlanticus (strain LGP32) (Vibrio splendidus (strain Mel32)): napA (B7VRL0)
- Vibrio campbellii (strain ATCC BAA-1116): napA (A7N7J3)
- Vibrio cholerae serotype O1 (strain ATCC 39315 / El Tor Inaba N16961): napA (Q9KLR4)
- Vibrio cholerae serotype O1 (strain ATCC 39541 / Classical Ogawa 395 / O395): napA (A5EZX9)
- Vibrio cholerae serotype O1 (strain M66-2): napA (C3LVU3)
- Vibrio parahaemolyticus serotype O3:K6 (strain RIMD 2210633): napA (Q87GW6)
- Vibrio vulnificus (strain CMCP6): napA (Q8D623)
- Vibrio vulnificus (strain YJ016): napA (Q7MD44)
- Wolinella succinogenes (strain ATCC 29543 / DSM 1740 / CCUG 13145 / JCM 31913 / LMG 7466 / NCTC 11488 / FDC 602W) (Vibrio succinogenes): napA (Q7M962)
- Yersinia enterocolitica serotype O:8 / biotype 1B (strain NCTC 13174 / 8081): napA (A1JL26)
- Yersinia pestis: napA (Q8ZCF3)
- Yersinia pestis (strain Pestoides F): napA (A4TMK8)
- Yersinia pestis bv. Antiqua (strain Angola): napA (A9QZL3)
- Yersinia pestis bv. Antiqua (strain Antiqua): napA (Q1C5S8)
- Yersinia pestis bv. Antiqua (strain Nepal516): napA (Q1CK03)
- Yersinia pseudotuberculosis serotype I (strain IP32953): napA (Q668I0)
- Yersinia pseudotuberculosis serotype IB (strain PB1/+): napA (B2K970)
- Yersinia pseudotuberculosis serotype O:1b (strain IP 31758): napA (A7FG75)
- Yersinia pseudotuberculosis serotype O:3 (strain YPIII): napA (B1JSJ0)

This is EC 1.9.6.1, nitrate reductase (cytochrome).
Class: Oxidoreductases (EC 1.-.-.-) > Acting on a heme group of donors (EC 1.9.-.-) > With a nitrogenous group as acceptor (EC 1.9.6.-)
Comments:
- Formerly EC 1.7.99.4.
